Harmine
Macaca mulatta, Comparative Toxicogenomics Database, MeSH D006247

Harmine analog binds to protein:
- MAOA (PMID 9290071)
